Apoh (MGI:MGI:88058)
GO-CAM causal activity model. Organism: Mus musculus.

Annotated activities:
- Apoh acts causally upstream of or within regulation of blood coagulation [mutant phenotype: PMID 11145969]
Other statements:
- Apoh (located in extracellular region (part of plasma)) [direct assay: PMID 11145969]